# membrane-anchored mycosin MYCP
KEGG ortholog K14743
Symbol: mycP
EC: 3.4.21.-

Functional classification
KEGG Orthology (KO) > Brite Hierarchies > Protein families: metabolism > Peptidases and inhibitors
KEGG Orthology (KO) > Brite Hierarchies > Protein families: genetic information processing > Chaperones and folding catalysts
KEGG Orthology (KO) > Brite Hierarchies > Protein families: signaling and cellular processes > Secretion system
Peptidases and inhibitors > Serine peptidases > Family S8: subtilisin family
Chaperones and folding catalysts > Intramolecular chaperones > Subtilisin family
Secretion system > Type VII secretion system > ESX secretion system protein

Genes in model organisms
Mycobacterium tuberculosis H37Rv: mycP3, mycP5, mycP4, mycP1, mycP2

Cross-references
COG: COG1404
TC: 3.A.24.4 3.A.24.5

References
Dave JA et al. Mycosin-1, a subtilisin-like serine protease of Mycobacterium tuberculosis, is cell wall-associated and expressed during infection of macrophages. BMC Microbiol 2:30 (2002) doi:10.1186/1471-2180-2-30
Ohol YM et al. Mycobacterium tuberculosis MycP1 protease plays a dual role in regulation of ESX-1 secretion and virulence. Cell Host Microbe 7:210-20 (2010) doi:10.1016/j.chom.2010.02.006
